# SOS2 mutation
KEGG variant 6655v1, Homo sapiens
Type: Gain of function
Gene: SOS2  son of sevenless homolog 2 isoform 1

Variations:
* mutations; OmimVar: 601247

Networks:
* MAPK signaling (nt06526)

Diseases:
* Noonan syndrome (H01738)

References:
* Tartaglia M et al. The molecular genetics of RASopathies: An update on novel disease genes and new disorders. Am J Med Genet C Semin Med Genet 190:425-439 (2022) PMID:36394128
